hancockinone A biosynthetic gene cluster (FunBGCs FBGC00557)

Organism: Aspergillus hancockii FRR 3425
Core enzymes: NR-PKS, PT (DMATS)

Genes, in cluster order
- hknB (BBP40_009495; KAF7597156.1; 317 aa, -): metallo-beta-lactamase-like thioesterase HknB
- hknR (BBP40_009496; KAF7597157.1; 763 aa, -): transcription factor HknR
- hknC (BBP40_009497; KAF7597158.1; 418 aa, -): FAD-dependent monooxygenase HknC
- hknA (BBP40_009498; KAF7597159.1; 1800 aa, -): polyketide synthase HknA
- hknD (BBP40_009499; KAF7597160.1; 453 aa, +): DMATS-type prenyltransferase HknD
- hknE (BBP40_009500; KAF7597161.1; 507 aa, +): cytochrome P450 monooxygenase HknE

References: PMID 34747627, doi:10.1021/acs.orglett.1c03283